Efnb3 (ephrin B3)
Rattus norvegicus, PhosphoSitePlus regulatory sites

Protein type: Cell development/differentiation; Ligand, receptor tyrosine kinase; Membrane protein, integral
UniProt: G3V7D4-1

Modified sites with a known effect (1):
- S332 phosphorylation: VQDGPPQsPPNIYYK | function: protein stabilization; molecular association, regulation; intracellular localization | protein binding: PSD-95 (disrupted) | note: reduces synaptic localization | PMID 26479588
